Pathway figure: Schematic representation showing melanin synthesis from canonical precursors and non-canonical tryptophan-based melanin synthesis in strain JA2
Paper: Tryptophan, a non-canonical melanin precursor: New L-tryptophan based melanin production by Rubrivivax benzoatilyticus JA2. Shabbir Ahmad, et al. Sci Rep. 2020;10:8925. PMC7265499, F7

Caption: Schematic representation showing melanin synthesis from canonical precursors and non-canonical tryptophan-based melanin synthesis in strain JA2. Predicted trp-based melanin biosynthetic pathway in strain JA2. Metabolites in parenthesis are unknown hydroxyindoles involved in polymerization.
